Category: Cation-chloride cotransporter
Organism: Homo sapiens
Source: OPM, family

Members (3):
- SLC12A2, SLC12A3, SLC12A7